Organism: Homo sapiens
Source: CellPhoneDB, receptor class

Members (4):
- ACKR2, ACKR3, ACKR4, CCRL2

Category: atipical_chemokine_receptor